Pathway figure: Panax Notoginseng Saponins Protect H9c2 Cells From Hypoxia-reoxygenation Injury Through the Forkhead Box O3a Hypoxia-inducible Factor-1 Alpha Cell Signaling Pathway
Paper: Panax Notoginseng Saponins Protect H9c2 Cells From Hypoxia-reoxygenation Injury Through the Forkhead Box O3a Hypoxia-inducible Factor-1 Alpha Cell Signaling Pathway. Xin-Wen Liu, et al. J Cardiovasc Pharmacol. 2021 Nov;78(5):e681-e689. PMC8584197, F6

Caption: Schematic of the mechanism of PNS protecting cardiomyocytes from hypoxia-induced injury through the FOXO3a/HIF-1α pathway. PNS can protect cardiomyocytes by regulating HIF-1α-mediated autophagy and FOXO3a-mediated apoptosis. The effect of PNS was blocked by HIF-1α inhibitor 2ME2 and PI3K/Akt inhibitor LY294002.
